5-aminolevulinate:pyruvate aminotransferase
KEGG reaction R02271

## Equation
5-Aminolevulinate + Pyruvate <=> 4,5-Dioxopentanoate + L-Alanine

## Compounds
Pyruvate (C00022, C3H4O3)
L-Alanine (C00041, C3H7NO2)
5-Aminolevulinate (C00430, C5H9NO3)
4,5-Dioxopentanoate (C02800, C5H6O4)

## Substrate-product pairs
Pyruvate / L-Alanine (RC00008)
5-Aminolevulinate / 4,5-Dioxopentanoate (RC00676)

## Pathways
Porphyrin metabolism (map00860)

## Enzymes
aminolevulinate transaminase (EC 2.6.1.43)

## Cross-references
RHEA: 12483
